1-(3-(2-(1-benzothiophen-5-yl) ethoxy) propyl)-3-azetidinol maleate
Mus musculus, Comparative Toxicogenomics Database, MeSH C503102

Interactions in context:
- 1-(3-(2-(1-benzothiophen-5-yl) ethoxy) propyl)-3-azetidinol maleate inhibits the reaction [1-Methyl-4-phenyl-1,2,3,6-tetrahydropyridine results in decreased expression of TH protein] (PMID 18573265)
